A biochemical reaction

Equation:
3',5'-Cyclic nucleotide + H2O <=> Nucleoside 5'-phosphate

Compounds:
- H2O (C00001, H2O)
- Nucleoside 5'-phosphate (C01117, C5H10O7PR)
- 3',5'-Cyclic nucleotide (C04212)

Substrate-product pairs:
- Nucleoside 5'-phosphate / 3',5'-Cyclic nucleotide (RC00296)

The reaction described above: 3',5'-cyclic-nucleotide 5'-nucleotidohydrolase
KEGG reaction R03259

Enzymes:
- 3',5'-cyclic-nucleotide phosphodiesterase (EC 3.1.4.17)

Cross-references:
- RHEA: 14656
